Chromatin-bound RNA and the Neurobiology of Psychiatric Disease
Chromatin-bound RNA and the Neurobiology of Psychiatric Disease. Jogender Singh Tushir, et al. Neuroscience. ;0:131-141. PMC3844067, F1

(A, B) Hypothetical examples of Polycomb PRC2 mediated repressive chromatin remodeling. (A) At the BDNF gene locus (chromosome 11p13/14.1), two separate promoters are thought to drive expression of BDNF sense and antisense transcript. Studies in mouse () confirm that the natural antisense transcript is a negative regulator for BDNF expression and neurotrophic function. These mechanism may involve repressive PRC2 chromatin remodeling at the BDNF/Bdnf locus, and removal of the antisense Bdnf–AS by short interfering RNAs (that trigger degradation by the RISC-Argonaute 2 pathway) decreases levels of the repressive histone mark, trimethyl H3K27. (B) A different type of chromatin-associated regulatory mechanism involving PRC2 and ncRNA may operate at the DPP10 locus on chromosome 2q14.1, which is defined by the emergence of a human-specific long ncRNA, LOC389023 in conjunction with increased enrichment for open chromatin-associated trimethyl H3K4 (H3K4me3) (). The LOC389023 transcript, via a GC-rich stem loop motif, is thought to recruit components of the PRC2 complex, including the SUZ12 zinc finger repressor protein. These mechanisms could then contribute to the observed human-specific downregulation of DPP10 transcript in the prefrontal cortex (). Additional work is required in order to clarify whether SUZ12 acts by recruiting additional PRC2-associated proteins to the DPP10 locus, and whether there is increased repressive histone methylation (H3K27me3) at DPP10.
